Pathway figure: Glycolysis (Embden-Meyerhof pathway)
Paper: Metabolic engineering of lactic acid bacteria for the production of industrially important compounds. Maria Papagianni. Comput Struct Biotechnol J. 2012;3:e201210003. PMC3962192, Figure 1
Candidate Homo sapiens genes, from OCR of the figure and alias matching: WDTC1

Caption: Glycolysis (Embden-Meyerhof pathway). The sequence of enzymatic reactions in the conversion of glucose to pyruvate and finally, to fermentation products. In blue letters, are the enzymes involved. Highlighted, are the components exchanged between oxidation or reduction reactions. The number of the produced molecules are highlighted in red.
